Pathway figure: Oxygen sensing mechanisms
Paper: Oxygen Sensing and Viral Replication: Implications for Tropism and Pathogenesis. Peter Jianrui Liu, et al. Viruses. 2020 Nov;12(11):1213. PMC7693908, Figure 1
Automatic matches of the figure's words to Homo sapiens gene names (unchecked): VHL, RGS4, KDM5A, KDM6A, ADO

Caption: Schematic illustration of oxygen sensing mechanisms. These include the prolyl hydroxylase domain (PHD)/factor inhibiting HIF (FIH)-hypoxia inducible factor (HIF) pathway, lysine-specific demethylase (KDM) 5A and KDM6A pathways and the cysteamine (2-aminoethanethiol) dioxygenase (ADO) pathway. RGS, regulator of G protein signaling; VHL, von Hippel–Lindau tumor suppressor gene. Created with BioRender.com.
